Automatic matches of the figure's words to Homo sapiens gene names (unchecked): ATF4, CD47, SIRPA, ARG1, NOS2, XBP1, ATF6, STAT3, STAT6

Caption: Endoplasmic reticulum stress promotes the immunosuppressive activity of M2 macrophages and myeloid‐derived suppressor cells to enhance tumor immune escape. (A) PERK enhances the expression of ATF4, thereby promoting serine production and facilitating the activation of M2 macrophages. The activation of IRE1α enhances the expression of XBP1 and activates signal transducer and activator of transcription family members 3 and 6 (STAT3/6), promoting polarization toward the M2 phenotype. XBP1 further enhances the expression of signal regulatory protein alpha (SIRPα) on the surface of macrophages. They attach to CD47 on the surface of neoplastic cells to emit the “don't eat me” signal. XBP1 also enhances the expression of PD‐L1. The overexpression of PD‐L1 elevates the amount of CD206, hence predisposing macrophages to the M2 phenotype. (B) IRE1α and ATF6 can both enhance the expression of nitric oxide synthase 2 (Nos2) and facilitate the production of prostaglandin E2 (PGE2) by elevating the amount of XBP1. PERK enhances PMN‐MDSC aggregation by increasing the expression of ATF4 and CHOP. Concurrently, CHOP enhances the production of IL‐6 and arginase 1 (Arg1) to suppress T cell proliferation and function. Besides CHOP, PERK also modulates PMN‐MDSC activity through nuclear factor erythroid 2‐related factor 2 (NRF2). The targeted elimination of PERK leads to a substantial reduction in NRF2 levels, heightened reactive oxygen species (ROS) generation, and mitochondrial dysfunction. Subsequent to mitochondrial depletion, mtDNA levels rise, hence activating the stimulator of interferon genes (STING) pathway. This activation results in the production of IFN‐I and the suppression of NFκB, allowing PERK‐deficient PMN‐MDSCs to perform an antitumor function
Paper: Endoplasmic Reticulum Stress in Cancer. Ruixin Zhou, et al. MedComm (2020). 2025 Jul;6(7). PMC12179417, F6
Pathway figure: Endoplasmic reticulum stress promotes the immunosuppressive activity of M2 macrophages and myeloid‐derived suppressor cells to enhance tumor immune escape
